Mapk8ip3: innate immunity interactions
Curated in InnateDB. Organism: Mus musculus.

Mapk8ip3 (Jip3) physically associates with Klc1 (physical association). anti tag coimmunoprecipitation, epithelial cell, embryonic kidney cell line, PMID 12893827